Antibiotic biosynthesis in Streptosporangium sibiricum

Class: Antibiotic biosynthesis

Member: 3-hydroxy-4-methylanthranilate adenylyltransferase, gene sibE, UniProt C0LTL9, EC 2.7.7.97
  3-hydroxy-4-methylanthranilate + ATP + H(+) = 3-hydroxy-4-methylanthranilyl-5'-AMP + diphosphate [RHEA:24980] PMID:21612226
  Evidence for the pathway: experimental (PMID:19270142, PMID:21612226)
Member: 3-hydroxy-4-methyl-anthranilyl-[aryl-carrier protein] 5-monooxygenase, gene sibG, UniProt C0LTM1, EC 1.14.13.223
  3-hydroxy-4-methylanthranilyl-[aryl-carrier protein] + NADH + O2 + H(+) = 3,5-dihydroxy-4-methylanthranilyl-[aryl-carrier protein] + NAD(+) + H2O [RHEA:49716] PMID:21612226
  Cofactors: FAD
  Function: Involved in the biosynthesis of the antitumor antibiotic sibiromycin (PubMed:19270142, PubMed:21612226). Hydroxylates the C5 position of the peptidyl carrier protein (PCP)-bound 4-methyl-3-hydroxyanthranilic acid (4-MHA or 3H4MAA), leading to the formation of the fully substituted anthranilate moiety found in sibiromycin (PubMed:21612226).
  Evidence for the pathway: experimental (PMID:19270142, PMID:21612226)
